Ints12: innate immunity interactions
Curated in InnateDB. Organism: Mus musculus.

- Ints12 interacts with Irf8 (physical association; Ints12 dna). chromatin immunoprecipitation array, macrophage, ascites, PMID 21731497